Pathway: dimethylallyl diphosphate biosynthesis
Organism: Haloarcula marismortui (strain ATCC 43049 / DSM 3752 / JCM 8966 / VKM B-1809) (Halobacterium marismortui)

Class: Isoprenoid biosynthesis

Sub-pathway: dimethylallyl diphosphate from isopentenyl diphosphate
Step 1 of 1: Isopentenyl-diphosphate Delta-isomerase, gene idi (rrnAC3484), UniProt Q5UX45, EC 5.3.3.2
  isopentenyl diphosphate = dimethylallyl diphosphate [RHEA:23284]
  Cofactors: Mg(2+), Mn(2+)
  Location: Cytoplasm
  Function: Catalyzes the 1,3-allylic rearrangement of the homoallylic substrate isopentenyl (IPP) to its highly electrophilic allylic isomer, dimethylallyl diphosphate (DMAPP).
  Evidence for the pathway: by sequence model
